Protein lipoylation via endogenous pathway in Nitrosospira multiformis (strain ATCC 25196 / NCIMB 11849 / C 71)

Class: Protein modification

Sub-pathway: protein N(6)-(lipoyl)lysine from octanoyl-[acyl-carrier-protein]
Step 1 of 2: Octanoyltransferase, gene lipB (Nmul_A1988), UniProt Q2Y7I8, EC 2.3.1.181
  octanoyl-[ACP] + L-lysyl-[protein] = N(6)-octanoyl-L-lysyl-[protein] + holo-[ACP] + H(+) [RHEA:17665]
  Location: Cytoplasm
  Function: Catalyzes the transfer of endogenously produced octanoic acid from octanoyl-acyl-carrier-protein onto the lipoyl domains of lipoate-dependent enzymes. Lipoyl-ACP can also act as a substrate although octanoyl-ACP is likely to be the physiological substrate.
  Evidence for the pathway: by sequence model
Step 2 of 2: Lipoyl synthase, gene lipA (Nmul_A1987), UniProt Q2Y7I9, EC 2.8.1.8
  [[Fe-S] cluster scaffold protein carrying a second [4Fe-4S](2+) cluster] + N(6)-octanoyl-L-lysyl-[protein] + 2 oxidized [2Fe-2S]-[ferredoxin] + 2 S-adenosyl-L-methionine + 4 H(+) = [[Fe-S] cluster scaffold protein] + N(6)-[(R)-dihydrolipoyl]-L-lysyl-[protein] + 4 Fe(3+) + 2 hydrogen sulfide + 2 5'-deoxyadenosine + 2 L-methionine + 2 reduced [2Fe-2S]-[ferredoxin] [RHEA:16585]
  Cofactors: [4Fe-4S] cluster
  Location: Cytoplasm
  Function: Catalyzes the radical-mediated insertion of two sulfur atoms into the C-6 and C-8 positions of the octanoyl moiety bound to the lipoyl domains of lipoate-dependent enzymes, thereby converting the octanoylated domains into lipoylated derivatives.
  Evidence for the pathway: by sequence model
